MNXR144670: Inositol phosphoryceramide synthase (ceramide-2, 26C), yeast-specific

Reaction: 100 N-hexacosanoyl-(4R)-hydroxysphinganine + 1-Phosphatidyl-myo-inositol = Inositol phosphorylceramide, ceramide-2 (26C), yeast-specific + 1,2-Diacylglycerol, yeast-specific
Not balanced or not checked.
Compounds:
- N-hexacosanoyl-(4R)-hydroxysphinganine (MNXM63797; chebi:52980), C44H89NO4, charge 0, SMILES CCCCCCCCCCCCCCCCCCCCCCCCCC(=O)N[C@@H](CO)[C@H](O)[C@H](O)CCCCCCCCCCCCCC
- 1-Phosphatidyl-myo-inositol (MNXM730340; seedM:cpd11822)
- Inositol phosphorylceramide, ceramide-2 (26C), yeast-specific (MNXM8739; seedM:cpd15246)
- 1,2-Diacylglycerol, yeast-specific (MNXM90149; seedM:cpd15192)

The same reaction in each source database:
- ModelSEED rxn09596 (Inositol phosphoryceramide synthase (ceramide-2, 26C), yeast-specific; IPCS226_SC): 0.01 1-Phosphatidyl-myo-inositol + Ceramide-2 Phytosphingosine:n-C26:0) = 0.01 1,2-Diacylglycerol, yeast-specific + 0.01 Inositol phosphorylceramide, ceramide-2 (26C), yeast-specific
